Curated chemical-gene interactions, Comparative Toxicogenomics Database (part 10 of 15)
Organism: Homo sapiens

- [the compound results in increased abundance of [Particulate Matter co-treated with Polycyclic Aromatic Hydrocarbons]] which results in increased expression of NUMA1 mRNA (PMID 29432896)
- [the compound results in increased abundance of [Particulate Matter co-treated with Polycyclic Aromatic Hydrocarbons]] which results in decreased expression of NUP35 mRNA (PMID 29432896)
- [[the compound co-treated with Ethanol] results in increased abundance of [Particulate Matter co-treated with Polycyclic Aromatic Hydrocarbons]] which results in increased expression of OGFOD3 mRNA (PMID 29432896)
- [[the compound co-treated with Ethanol] results in increased abundance of [Particulate Matter co-treated with Polycyclic Aromatic Hydrocarbons]] which results in decreased expression of OIP5 mRNA (PMID 29432896)
- [the compound results in increased abundance of [Particulate Matter co-treated with Polycyclic Aromatic Hydrocarbons]] which results in decreased expression of OLFML2A mRNA (PMID 29432896)
- [the compound results in increased abundance of [Particulate Matter co-treated with Polycyclic Aromatic Hydrocarbons]] which results in increased expression of ORC6 mRNA (PMID 29432896)
- [[the compound co-treated with isobutyl alcohol] results in increased abundance of [Particulate Matter co-treated with Polycyclic Aromatic Hydrocarbons]] which results in decreased expression of OSBP mRNA (PMID 29432896)
- [[the compound co-treated with Ethanol] results in increased abundance of [Particulate Matter co-treated with Polycyclic Aromatic Hydrocarbons]] which results in decreased expression of OSBPL9 mRNA (PMID 29432896)
- [[the compound co-treated with 1-Butanol] results in increased abundance of [Particulate Matter co-treated with Polycyclic Aromatic Hydrocarbons]] which results in decreased expression of OSGEP mRNA (PMID 29432896)
- [the compound results in increased abundance of [Particulate Matter co-treated with Polycyclic Aromatic Hydrocarbons]] which results in decreased expression of OSGEP mRNA (PMID 29432896)
- [[the compound co-treated with 1-Butanol] results in increased abundance of [Particulate Matter co-treated with Polycyclic Aromatic Hydrocarbons]] which results in decreased expression of OSR1 mRNA (PMID 29432896)
- [[the compound co-treated with Ethanol] results in increased abundance of [Particulate Matter co-treated with Polycyclic Aromatic Hydrocarbons]] which results in decreased expression of OSR1 mRNA (PMID 29432896)
- [[the compound co-treated with isobutyl alcohol] results in increased abundance of [Particulate Matter co-treated with Polycyclic Aromatic Hydrocarbons]] which results in decreased expression of OST4 mRNA (PMID 29432896)
- [[the compound co-treated with Ethanol] results in increased abundance of [Particulate Matter co-treated with Polycyclic Aromatic Hydrocarbons]] which results in decreased expression of PAAF1 mRNA (PMID 29432896)
- [[the compound co-treated with 1-Butanol] results in increased abundance of [Particulate Matter co-treated with Polycyclic Aromatic Hydrocarbons]] which affects the expression of PABPC1L mRNA (PMID 29432896)
- [[the compound co-treated with isobutyl alcohol] results in increased abundance of [Particulate Matter co-treated with Polycyclic Aromatic Hydrocarbons]] which results in decreased expression of PABPC1L mRNA (PMID 29432896)
- [[the compound co-treated with 1-Butanol] results in increased abundance of [Particulate Matter co-treated with Polycyclic Aromatic Hydrocarbons]] which results in decreased expression of PAGR1 mRNA (PMID 29432896)
- [[the compound co-treated with Ethanol] results in increased abundance of [Particulate Matter co-treated with Polycyclic Aromatic Hydrocarbons]] which results in decreased expression of PAGR1 mRNA (PMID 29432896)
- [[the compound co-treated with Ethanol] results in increased abundance of [Particulate Matter co-treated with Polycyclic Aromatic Hydrocarbons]] which results in decreased expression of PAIP2 mRNA (PMID 29432896)
- [[the compound co-treated with isobutyl alcohol] results in increased abundance of [Particulate Matter co-treated with Polycyclic Aromatic Hydrocarbons]] which results in decreased expression of PAK1IP1 mRNA (PMID 29432896)
- [[the compound co-treated with Ethanol] results in increased abundance of [Particulate Matter co-treated with Polycyclic Aromatic Hydrocarbons]] which results in increased expression of PAM16 mRNA (PMID 29432896)
- [[the compound co-treated with 1-Butanol] results in increased abundance of [Particulate Matter co-treated with Polycyclic Aromatic Hydrocarbons]] which results in decreased expression of PAQR4 mRNA (PMID 29432896)
- [[the compound co-treated with isobutyl alcohol] results in increased abundance of [Particulate Matter co-treated with Polycyclic Aromatic Hydrocarbons]] which results in increased expression of PBDC1 mRNA (PMID 29432896)
- [[the compound co-treated with isobutyl alcohol] results in increased abundance of [Particulate Matter co-treated with Polycyclic Aromatic Hydrocarbons]] which results in decreased expression of PCCB mRNA (PMID 29432896)
- [[the compound co-treated with 1-Butanol] results in increased abundance of [Particulate Matter co-treated with Polycyclic Aromatic Hydrocarbons]] which results in decreased expression of PCID2 mRNA (PMID 29432896)
- [[the compound co-treated with 1-Butanol] results in increased abundance of [Particulate Matter co-treated with Polycyclic Aromatic Hydrocarbons]] which results in increased expression of PCK2 mRNA (PMID 29432896)
- [[the compound co-treated with Ethanol] results in increased abundance of [Particulate Matter co-treated with Polycyclic Aromatic Hydrocarbons]] which results in increased expression of PCK2 mRNA (PMID 29432896)
- [the compound results in increased abundance of [Particulate Matter co-treated with Polycyclic Aromatic Hydrocarbons]] which results in increased expression of PCK2 mRNA (PMID 29432896)
- [the compound results in increased abundance of [Particulate Matter co-treated with Polycyclic Aromatic Hydrocarbons]] which results in decreased expression of PCNX1 mRNA (PMID 29432896)
- [[the compound co-treated with 1-Butanol] results in increased abundance of [Particulate Matter co-treated with Polycyclic Aromatic Hydrocarbons]] which results in decreased expression of PCSK9 mRNA (PMID 29432896)
- [the compound results in increased abundance of [Particulate Matter co-treated with Polycyclic Aromatic Hydrocarbons]] which results in decreased expression of PCYT2 mRNA (PMID 29432896)
- [[the compound co-treated with 1-Butanol] results in increased abundance of [Particulate Matter co-treated with Polycyclic Aromatic Hydrocarbons]] which results in decreased expression of PDE4C mRNA (PMID 29432896)
- [[the compound co-treated with Ethanol] results in increased abundance of [Particulate Matter co-treated with Polycyclic Aromatic Hydrocarbons]] which results in decreased expression of PDHB mRNA (PMID 29432896)
- [[the compound co-treated with isobutyl alcohol] results in increased abundance of [Particulate Matter co-treated with Polycyclic Aromatic Hydrocarbons]] which results in increased expression of PDIA4 mRNA (PMID 29432896)
- [[the compound co-treated with 1-Butanol] results in increased abundance of [Particulate Matter co-treated with Polycyclic Aromatic Hydrocarbons]] which results in increased expression of PDXP mRNA (PMID 29432896)
- [[the compound co-treated with 1-Butanol] results in increased abundance of [Particulate Matter co-treated with Polycyclic Aromatic Hydrocarbons]] which results in decreased expression of PEG10 mRNA (PMID 29432896)
- [[the compound co-treated with Ethanol] results in increased abundance of [Particulate Matter co-treated with Polycyclic Aromatic Hydrocarbons]] which results in decreased expression of PEG10 mRNA (PMID 29432896)
- [[the compound co-treated with 1-Butanol] results in increased abundance of [Particulate Matter co-treated with Polycyclic Aromatic Hydrocarbons]] which results in decreased expression of PFKFB4 mRNA (PMID 29432896)
- [[the compound co-treated with Ethanol] results in increased abundance of [Particulate Matter co-treated with Polycyclic Aromatic Hydrocarbons]] which results in decreased expression of PFKFB4 mRNA (PMID 29432896)
- [[the compound co-treated with isobutyl alcohol] results in increased abundance of [Particulate Matter co-treated with Polycyclic Aromatic Hydrocarbons]] which results in decreased expression of PFKFB4 mRNA (PMID 29432896)
- [the compound results in increased abundance of [Particulate Matter co-treated with Polycyclic Aromatic Hydrocarbons]] which results in decreased expression of PFKFB4 mRNA (PMID 29432896)
- [[the compound co-treated with 1-Butanol] results in increased abundance of [Particulate Matter co-treated with Polycyclic Aromatic Hydrocarbons]] which results in increased expression of PFKP mRNA (PMID 29432896)
- [[the compound co-treated with 1-Butanol] results in increased abundance of [Particulate Matter co-treated with Polycyclic Aromatic Hydrocarbons]] which results in increased expression of PFN2 mRNA (PMID 29432896)
- [[the compound co-treated with 1-Butanol] results in increased abundance of [Particulate Matter co-treated with Polycyclic Aromatic Hydrocarbons]] which results in increased expression of PGLS mRNA (PMID 29432896)
- [[the compound co-treated with Ethanol] results in increased abundance of [Particulate Matter co-treated with Polycyclic Aromatic Hydrocarbons]] which results in increased expression of PGLS mRNA (PMID 29432896)
- [the compound results in increased abundance of [Particulate Matter co-treated with Polycyclic Aromatic Hydrocarbons]] which results in increased expression of PGLS mRNA (PMID 29432896)
- [[the compound co-treated with 1-Butanol] results in increased abundance of [Particulate Matter co-treated with Polycyclic Aromatic Hydrocarbons]] which results in decreased expression of PHACTR3 mRNA (PMID 29432896)
- [[the compound co-treated with Ethanol] results in increased abundance of [Particulate Matter co-treated with Polycyclic Aromatic Hydrocarbons]] which results in decreased expression of PHACTR3 mRNA (PMID 29432896)
- [[the compound co-treated with isobutyl alcohol] results in increased abundance of [Particulate Matter co-treated with Polycyclic Aromatic Hydrocarbons]] which results in decreased expression of PHACTR3 mRNA (PMID 29432896)
- [the compound results in increased abundance of [Particulate Matter co-treated with Polycyclic Aromatic Hydrocarbons]] which results in decreased expression of PHACTR3 mRNA (PMID 29432896)
- [[the compound co-treated with 1-Butanol] results in increased abundance of [Particulate Matter co-treated with Polycyclic Aromatic Hydrocarbons]] which results in increased expression of PHB2 mRNA (PMID 29432896)
- [[the compound co-treated with Ethanol] results in increased abundance of [Particulate Matter co-treated with Polycyclic Aromatic Hydrocarbons]] which results in increased expression of PHF5A mRNA (PMID 29432896)
- [[the compound co-treated with 1-Butanol] results in increased abundance of [Particulate Matter co-treated with Polycyclic Aromatic Hydrocarbons]] which results in increased expression of PHLDA1 mRNA (PMID 29432896)
- [[the compound co-treated with 1-Butanol] results in increased abundance of [Particulate Matter co-treated with Polycyclic Aromatic Hydrocarbons]] which results in increased expression of PHLDA3 mRNA (PMID 29432896)
- [the compound results in increased abundance of [Particulate Matter co-treated with Polycyclic Aromatic Hydrocarbons]] which results in increased expression of PHLDA3 mRNA (PMID 29432896)
- [[the compound co-treated with isobutyl alcohol] results in increased abundance of [Particulate Matter co-treated with Polycyclic Aromatic Hydrocarbons]] which results in increased expression of PHLDB2 mRNA (PMID 29432896)
- [[the compound co-treated with 1-Butanol] results in increased abundance of [Particulate Matter co-treated with Polycyclic Aromatic Hydrocarbons]] which results in decreased expression of PIP4K2A mRNA (PMID 29432896)
- [[the compound co-treated with Ethanol] results in increased abundance of [Particulate Matter co-treated with Polycyclic Aromatic Hydrocarbons]] which results in decreased expression of PIP4K2A mRNA (PMID 29432896)
- [[the compound co-treated with 1-Butanol] results in increased abundance of [Particulate Matter co-treated with Polycyclic Aromatic Hydrocarbons]] which results in decreased expression of PKP2 mRNA (PMID 29432896)
- [[the compound co-treated with Ethanol] results in increased abundance of [Particulate Matter co-treated with Polycyclic Aromatic Hydrocarbons]] which results in decreased expression of PKP2 mRNA (PMID 29432896)
- [the compound results in increased abundance of [Particulate Matter co-treated with Polycyclic Aromatic Hydrocarbons]] which results in decreased expression of PKP2 mRNA (PMID 29432896)
- [[the compound co-treated with 1-Butanol] results in increased abundance of [Particulate Matter co-treated with Polycyclic Aromatic Hydrocarbons]] which results in increased expression of PLA2G4B mRNA (PMID 29432896)
- [[the compound co-treated with 1-Butanol] results in increased abundance of [Particulate Matter co-treated with Polycyclic Aromatic Hydrocarbons]] which results in increased expression of PLAT mRNA (PMID 29432896)
- [[the compound co-treated with Ethanol] results in increased abundance of [Particulate Matter co-treated with Polycyclic Aromatic Hydrocarbons]] which results in increased expression of PLAT mRNA (PMID 29432896)
- [[the compound co-treated with isobutyl alcohol] results in increased abundance of [Particulate Matter co-treated with Polycyclic Aromatic Hydrocarbons]] which results in increased expression of PLAT mRNA (PMID 29432896)
- [the compound results in increased abundance of [Particulate Matter co-treated with Polycyclic Aromatic Hydrocarbons]] which results in increased expression of PLAT mRNA (PMID 29432896)
- [[the compound co-treated with 1-Butanol] results in increased abundance of [Particulate Matter co-treated with Polycyclic Aromatic Hydrocarbons]] which results in increased expression of PLAU mRNA (PMID 29432896)
- [[the compound co-treated with Ethanol] results in increased abundance of [Particulate Matter co-treated with Polycyclic Aromatic Hydrocarbons]] which results in increased expression of PLAU mRNA (PMID 29432896)
- [the compound results in increased abundance of [Particulate Matter co-treated with Polycyclic Aromatic Hydrocarbons]] which results in increased expression of PLAU mRNA (PMID 29432896)
- [[the compound co-treated with 1-Butanol] results in increased abundance of [Particulate Matter co-treated with Polycyclic Aromatic Hydrocarbons]] which results in increased expression of PLAUR mRNA (PMID 29432896)
- [the compound results in increased abundance of [Particulate Matter co-treated with Polycyclic Aromatic Hydrocarbons]] which results in increased expression of PLAUR mRNA (PMID 29432896)
- [[the compound co-treated with 1-Butanol] results in increased abundance of [Particulate Matter co-treated with Polycyclic Aromatic Hydrocarbons]] which results in increased expression of PLCH2 mRNA (PMID 29432896)
- [[the compound co-treated with Ethanol] results in increased abundance of [Particulate Matter co-treated with Polycyclic Aromatic Hydrocarbons]] which results in increased expression of PLCH2 mRNA (PMID 29432896)
- [[the compound co-treated with 1-Butanol] results in increased abundance of [Particulate Matter co-treated with Polycyclic Aromatic Hydrocarbons]] which results in increased expression of PLCXD1 mRNA (PMID 29432896)
- [[the compound co-treated with Ethanol] results in increased abundance of [Particulate Matter co-treated with Polycyclic Aromatic Hydrocarbons]] which results in increased expression of PLCXD1 mRNA (PMID 29432896)
- [[the compound co-treated with 1-Butanol] results in increased abundance of [Particulate Matter co-treated with Polycyclic Aromatic Hydrocarbons]] which results in increased expression of PLEC mRNA (PMID 29432896)
- [[the compound co-treated with isobutyl alcohol] results in increased abundance of [Particulate Matter co-treated with Polycyclic Aromatic Hydrocarbons]] which results in increased expression of PLEC mRNA (PMID 29432896)
- [the compound results in increased abundance of [Particulate Matter co-treated with Polycyclic Aromatic Hydrocarbons]] which results in increased expression of PLEC mRNA (PMID 29432896)
- [[the compound co-treated with 1-Butanol] results in increased abundance of [Particulate Matter co-treated with Polycyclic Aromatic Hydrocarbons]] which results in decreased expression of PLEKHA2 mRNA (PMID 29432896)
- [[the compound co-treated with Ethanol] results in increased abundance of [Particulate Matter co-treated with Polycyclic Aromatic Hydrocarbons]] which results in decreased expression of PLEKHA2 mRNA (PMID 29432896)
- [the compound results in increased abundance of [Particulate Matter co-treated with Polycyclic Aromatic Hydrocarbons]] which results in decreased expression of PLEKHA2 mRNA (PMID 29432896)
- [[the compound co-treated with 1-Butanol] results in increased abundance of [Particulate Matter co-treated with Polycyclic Aromatic Hydrocarbons]] which results in increased expression of PLEKHG3 mRNA (PMID 29432896)
- [[the compound co-treated with Ethanol] results in increased abundance of [Particulate Matter co-treated with Polycyclic Aromatic Hydrocarbons]] which results in increased expression of PLEKHG3 mRNA (PMID 29432896)
- [the compound results in increased abundance of [Particulate Matter co-treated with Polycyclic Aromatic Hydrocarbons]] which results in increased expression of PLEKHG3 mRNA (PMID 29432896)
- [[the compound co-treated with 1-Butanol] results in increased abundance of [Particulate Matter co-treated with Polycyclic Aromatic Hydrocarbons]] which results in increased expression of PLEKHM2 mRNA (PMID 29432896)
- [[the compound co-treated with 1-Butanol] results in increased abundance of [Particulate Matter co-treated with Polycyclic Aromatic Hydrocarbons]] which results in increased expression of PLK2 mRNA (PMID 29432896)
- [[the compound co-treated with isobutyl alcohol] results in increased abundance of [Particulate Matter co-treated with Polycyclic Aromatic Hydrocarbons]] which results in increased expression of PLK2 mRNA (PMID 29432896)
- [[the compound co-treated with 1-Butanol] results in increased abundance of [Particulate Matter co-treated with Polycyclic Aromatic Hydrocarbons]] which results in decreased expression of PLK4 mRNA (PMID 29432896)
- [the compound results in increased abundance of [Particulate Matter co-treated with Polycyclic Aromatic Hydrocarbons]] which results in decreased expression of PLK4 mRNA (PMID 29432896)
- [[the compound co-treated with 1-Butanol] results in increased abundance of [Particulate Matter co-treated with Polycyclic Aromatic Hydrocarbons]] which results in decreased expression of PLOD1 mRNA (PMID 29432896)
- [[the compound co-treated with 1-Butanol] results in increased abundance of [Particulate Matter co-treated with Polycyclic Aromatic Hydrocarbons]] which results in decreased expression of PLOD2 mRNA (PMID 29432896)
- [[the compound co-treated with Ethanol] results in increased abundance of [Particulate Matter co-treated with Polycyclic Aromatic Hydrocarbons]] which results in decreased expression of PLOD2 mRNA (PMID 29432896)
- [[the compound co-treated with 1-Butanol] results in increased abundance of [Particulate Matter co-treated with Polycyclic Aromatic Hydrocarbons]] which results in increased expression of PLTP mRNA (PMID 29432896)
- [[the compound co-treated with Ethanol] results in increased abundance of [Particulate Matter co-treated with Polycyclic Aromatic Hydrocarbons]] which results in increased expression of PLTP mRNA (PMID 29432896)
- [[the compound co-treated with isobutyl alcohol] results in increased abundance of [Particulate Matter co-treated with Polycyclic Aromatic Hydrocarbons]] which results in increased expression of PLXNB2 mRNA (PMID 29432896)
- [the compound results in increased abundance of [Particulate Matter co-treated with Polycyclic Aromatic Hydrocarbons]] which results in decreased expression of PMP22 mRNA (PMID 29432896)
- [[the compound co-treated with 1-Butanol] results in increased abundance of [Particulate Matter co-treated with Polycyclic Aromatic Hydrocarbons]] which results in decreased expression of PNMA2 mRNA (PMID 29432896)
- [[the compound co-treated with isobutyl alcohol] results in increased abundance of [Particulate Matter co-treated with Polycyclic Aromatic Hydrocarbons]] which results in decreased expression of POC1A mRNA (PMID 29432896)
- [[the compound co-treated with Ethanol] results in increased abundance of [Particulate Matter co-treated with Polycyclic Aromatic Hydrocarbons]] which results in decreased expression of POGLUT1 mRNA (PMID 29432896)
- [[the compound co-treated with isobutyl alcohol] results in increased abundance of [Particulate Matter co-treated with Polycyclic Aromatic Hydrocarbons]] which results in increased expression of POGLUT3 mRNA (PMID 29432896)
- [[the compound co-treated with isobutyl alcohol] results in increased abundance of [Particulate Matter co-treated with Polycyclic Aromatic Hydrocarbons]] which results in decreased expression of POLE2 mRNA (PMID 29432896)
- [[the compound co-treated with isobutyl alcohol] results in increased abundance of [Particulate Matter co-treated with Polycyclic Aromatic Hydrocarbons]] which results in decreased expression of POLR3K mRNA (PMID 29432896)
- [[the compound co-treated with isobutyl alcohol] results in increased abundance of [Particulate Matter co-treated with Polycyclic Aromatic Hydrocarbons]] which results in decreased expression of POP5 mRNA (PMID 29432896)
- [[the compound co-treated with 1-Butanol] results in increased abundance of [Particulate Matter co-treated with Polycyclic Aromatic Hydrocarbons]] which results in increased expression of POTEF mRNA (PMID 29432896)
- [the compound results in increased abundance of [Particulate Matter co-treated with Polycyclic Aromatic Hydrocarbons]] which results in increased expression of POTEF mRNA (PMID 29432896)
- [[the compound co-treated with 1-Butanol] results in increased abundance of [Particulate Matter co-treated with Polycyclic Aromatic Hydrocarbons]] which results in decreased expression of PPARGC1A mRNA (PMID 29432896)
- [[the compound co-treated with isobutyl alcohol] results in increased abundance of [Particulate Matter co-treated with Polycyclic Aromatic Hydrocarbons]] which results in decreased expression of PPARGC1A mRNA (PMID 29432896)
- [[the compound co-treated with 1-Butanol] results in increased abundance of [Particulate Matter co-treated with Polycyclic Aromatic Hydrocarbons]] which results in decreased expression of PPIAP78 mRNA (PMID 29432896)
- [the compound results in increased abundance of [Particulate Matter co-treated with Polycyclic Aromatic Hydrocarbons]] which results in decreased expression of PPIAP78 mRNA (PMID 29432896)
- [[the compound co-treated with isobutyl alcohol] results in increased abundance of [Particulate Matter co-treated with Polycyclic Aromatic Hydrocarbons]] which results in decreased expression of PPIC mRNA (PMID 29432896)
- [[the compound co-treated with 1-Butanol] results in increased abundance of [Particulate Matter co-treated with Polycyclic Aromatic Hydrocarbons]] which results in decreased expression of PPIL3 mRNA (PMID 29432896)
- [[the compound co-treated with Ethanol] results in increased abundance of [Particulate Matter co-treated with Polycyclic Aromatic Hydrocarbons]] which results in decreased expression of PPIL3 mRNA (PMID 29432896)
- [[the compound co-treated with isobutyl alcohol] results in increased abundance of [Particulate Matter co-treated with Polycyclic Aromatic Hydrocarbons]] which results in decreased expression of PPIL3 mRNA (PMID 29432896)
- [the compound results in increased abundance of [Particulate Matter co-treated with Polycyclic Aromatic Hydrocarbons]] which results in decreased expression of PPIL3 mRNA (PMID 29432896)
- [[the compound co-treated with 1-Butanol] results in increased abundance of [Particulate Matter co-treated with Polycyclic Aromatic Hydrocarbons]] which results in decreased expression of PPL mRNA (PMID 29432896)
- [the compound results in increased abundance of [Particulate Matter co-treated with Polycyclic Aromatic Hydrocarbons]] which results in decreased expression of PPL mRNA (PMID 29432896)
- [[the compound co-treated with Ethanol] results in increased abundance of [Particulate Matter co-treated with Polycyclic Aromatic Hydrocarbons]] which results in decreased expression of PPM1B mRNA (PMID 29432896)
- [[the compound co-treated with Ethanol] results in increased abundance of [Particulate Matter co-treated with Polycyclic Aromatic Hydrocarbons]] which results in increased expression of PPP1R14C mRNA (PMID 29432896)
- [[the compound co-treated with isobutyl alcohol] results in increased abundance of [Particulate Matter co-treated with Polycyclic Aromatic Hydrocarbons]] which results in increased expression of PPP1R14C mRNA (PMID 29432896)
- [the compound results in increased abundance of [Particulate Matter co-treated with Polycyclic Aromatic Hydrocarbons]] which results in increased expression of PPP1R14C mRNA (PMID 29432896)
- [[the compound co-treated with 1-Butanol] results in increased abundance of [Particulate Matter co-treated with Polycyclic Aromatic Hydrocarbons]] which results in increased expression of PPP1R15A mRNA (PMID 29432896)
- [[the compound co-treated with Ethanol] results in increased abundance of [Particulate Matter co-treated with Polycyclic Aromatic Hydrocarbons]] which results in increased expression of PPP1R15A mRNA (PMID 29432896)
- [the compound results in increased abundance of [Particulate Matter co-treated with Polycyclic Aromatic Hydrocarbons]] which results in increased expression of PPP1R15A mRNA (PMID 29432896)
- [[the compound co-treated with 1-Butanol] results in increased abundance of [Particulate Matter co-treated with Polycyclic Aromatic Hydrocarbons]] which results in increased expression of PPP2R1A mRNA (PMID 29432896)
- [[the compound co-treated with 1-Butanol] results in increased abundance of [Particulate Matter co-treated with Polycyclic Aromatic Hydrocarbons]] which results in decreased expression of PPP6R2 mRNA (PMID 29432896)
- [[the compound co-treated with isobutyl alcohol] results in increased abundance of [Particulate Matter co-treated with Polycyclic Aromatic Hydrocarbons]] which results in decreased expression of PPP6R2 mRNA (PMID 29432896)
- [[the compound co-treated with 1-Butanol] results in increased abundance of [Particulate Matter co-treated with Polycyclic Aromatic Hydrocarbons]] which results in decreased expression of PPWD1 mRNA (PMID 29432896)
- [[the compound co-treated with Ethanol] results in increased abundance of [Particulate Matter co-treated with Polycyclic Aromatic Hydrocarbons]] which results in decreased expression of PPWD1 mRNA (PMID 29432896)
- [[the compound co-treated with isobutyl alcohol] results in increased abundance of [Particulate Matter co-treated with Polycyclic Aromatic Hydrocarbons]] which results in decreased expression of PPWD1 mRNA (PMID 29432896)
- [the compound results in increased abundance of [Particulate Matter co-treated with Polycyclic Aromatic Hydrocarbons]] which results in decreased expression of PPWD1 mRNA (PMID 29432896)
- [[the compound co-treated with 1-Butanol] results in increased abundance of [Particulate Matter co-treated with Polycyclic Aromatic Hydrocarbons]] which results in increased expression of PRAG1 mRNA (PMID 29432896)
- [[the compound co-treated with 1-Butanol] results in increased abundance of [Particulate Matter co-treated with Polycyclic Aromatic Hydrocarbons]] which results in decreased expression of PRICKLE1 mRNA (PMID 29432896)
- [[the compound co-treated with Ethanol] results in increased abundance of [Particulate Matter co-treated with Polycyclic Aromatic Hydrocarbons]] which results in decreased expression of PRICKLE1 mRNA (PMID 29432896)
- [[the compound co-treated with isobutyl alcohol] results in increased abundance of [Particulate Matter co-treated with Polycyclic Aromatic Hydrocarbons]] which results in decreased expression of PRICKLE1 mRNA (PMID 29432896)
- [the compound results in increased abundance of [Particulate Matter co-treated with Polycyclic Aromatic Hydrocarbons]] which results in decreased expression of PRICKLE1 mRNA (PMID 29432896)

Compound: Gasoline (MeSH D005742)
